MNXR103531: RE1653

Reaction: H(+) (MNXM1) + NADP(+) (MNXM5) + 2 Dopachrome o-semiquinone (MNXM737524) = 2 L-dopachrome (MNXM726109) + NADPH (MNXM738702)
Mass and charge balanced.
Compounds:
- H(+) (MNXM1; mnx:PROTON), H, charge 1, SMILES [H+]
- NADP(+) (MNXM5; chebi:58349), C21H25N7O17P3, charge -3, SMILES NC(=O)C1=CC=C[N+]([C@@H]2O[C@H](COP(=O)([O-])OP(=O)([O-])OC[C@H]3O[C@@H](N4C=NC5=C4N=CN=C5N)[C@H](OP(=O)([O-])[O-])[C@@H]3O)[C@@H](O)[C@H]2O)=C1
- Dopachrome o-semiquinone (MNXM737524; biggM:CE5278), C9H6NO4, charge -2, SMILES [O]C1=CC2=C(C=C1[O-])N[C@@H](C(=O)[O-])C2
- L-dopachrome (MNXM726109; chebi:57509), C9H6NO4, charge -1, SMILES O=C1C=C2C[C@@H](C(=O)[O-])NC2=CC1=O
- NADPH (MNXM738702; chebi:57783), C21H26N7O17P3, charge -4, SMILES NC(=O)C1=CN([C@@H]2O[C@H](COP(=O)([O-])OP(=O)([O-])OC[C@H]3O[C@@H](N4C=NC5=C4N=CN=C5N)[C@H](OP(=O)([O-])[O-])[C@@H]3O)[C@@H](O)[C@H]2O)C=CC1

The same reaction in each source database:
- BiGG RE1653C (RE1653): H+ + Nicotinamide adenine dinucleotide phosphate + 2 Dopachrome o-semiquinone = Nicotinamide adenine dinucleotide phosphate - reduced + 2 L-Dopachrome
- VMH RE1653C: Nicotinamide adenine dinucleotide phosphate - reduced + 2 L-dopachromate => h + Nicotinamide adenine dinucleotide phosphate + 2 dopachrome o-semiquinone
